Organism: Bacillus subtilis subsp. subtilis str. 168
Source: Abasy Atlas
Method: natural decomposition of the regulatory network into locally independent modules

Genes:
- katX: catalase X
- rsfA: prespore-specific transcriptional regulator RsfA

Regulatory module: Module M116: hydrogen peroxide catabolic process
Enriched processes: hydrogen peroxide catabolic process (GO:0042744, q = 2.1e-02)
